Toluene
Danio rerio, Comparative Toxicogenomics Database, MeSH D014050

Interactions in context:
- [Toluene co-treated with Xylenes co-treated with ethylbenzene co-treated with Benzene co-treated with Styrene co-treated with Formaldehyde] results in decreased methylation of ADRB2B gene (PMID 38070821)
- [Toluene co-treated with Xylenes co-treated with ethylbenzene co-treated with Benzene co-treated with Styrene co-treated with Formaldehyde] results in decreased methylation of CACNG2A gene (PMID 38070821)
- [Toluene co-treated with Xylenes co-treated with ethylbenzene co-treated with Benzene co-treated with Styrene co-treated with Formaldehyde] results in increased expression of CACNG2A mRNA (PMID 38070821)
- [Toluene co-treated with Xylenes co-treated with ethylbenzene co-treated with Benzene co-treated with Styrene co-treated with Formaldehyde] results in increased methylation of CACNG6B gene (PMID 38070821)
- [Toluene co-treated with Xylenes co-treated with ethylbenzene co-treated with Benzene co-treated with Styrene co-treated with Formaldehyde] results in decreased methylation of CAMK2G1 gene (PMID 38070821)
- [Toluene co-treated with Xylenes co-treated with ethylbenzene co-treated with Benzene co-treated with Styrene co-treated with Formaldehyde] results in increased expression of CAMK2G1 mRNA (PMID 38070821)
- [Toluene co-treated with Xylenes co-treated with ethylbenzene co-treated with Benzene co-treated with Styrene co-treated with Formaldehyde] results in decreased expression of CCL27A mRNA (PMID 38070821)
- [Toluene co-treated with Xylenes co-treated with ethylbenzene co-treated with Benzene co-treated with Styrene co-treated with Formaldehyde] results in decreased expression of CYP2K18 mRNA (PMID 38070821)
- [Toluene co-treated with Xylenes co-treated with ethylbenzene co-treated with Benzene co-treated with Styrene co-treated with Formaldehyde] results in increased expression of DAAM1A mRNA (PMID 38070821)
- [Toluene co-treated with Xylenes co-treated with ethylbenzene co-treated with Benzene co-treated with Styrene co-treated with Formaldehyde] results in increased methylation of DAAM1A gene (PMID 38070821)
- [Toluene co-treated with Xylenes co-treated with ethylbenzene co-treated with Benzene co-treated with Styrene co-treated with Formaldehyde] results in decreased expression of DSC2L mRNA (PMID 38070821)
- [Toluene co-treated with Xylenes co-treated with ethylbenzene co-treated with Benzene co-treated with Styrene co-treated with Formaldehyde] results in increased methylation of DSC2L gene (PMID 38070821)
- [Toluene co-treated with Xylenes co-treated with ethylbenzene co-treated with Benzene co-treated with Styrene co-treated with Formaldehyde] results in increased expression of EP300B mRNA (PMID 38070821)
- [Toluene co-treated with Xylenes co-treated with ethylbenzene co-treated with Benzene co-treated with Styrene co-treated with Formaldehyde] results in increased methylation of EP300B gene (PMID 38070821)
- [Toluene co-treated with Xylenes co-treated with ethylbenzene co-treated with Benzene co-treated with Styrene co-treated with Formaldehyde] results in decreased expression of FGF19 mRNA (PMID 38070821)
- [Toluene co-treated with Xylenes co-treated with ethylbenzene co-treated with Benzene co-treated with Styrene co-treated with Formaldehyde] results in decreased methylation of FGFR1A gene (PMID 38070821)
- [Toluene co-treated with Xylenes co-treated with ethylbenzene co-treated with Benzene co-treated with Styrene co-treated with Formaldehyde] results in decreased expression of GHRH mRNA (PMID 38070821)
- [Toluene co-treated with Xylenes co-treated with ethylbenzene co-treated with Benzene co-treated with Styrene co-treated with Formaldehyde] results in decreased methylation of GRK3 gene (PMID 38070821)
- [Toluene co-treated with Xylenes co-treated with ethylbenzene co-treated with Benzene co-treated with Styrene co-treated with Formaldehyde] results in increased expression of GRK3 mRNA (PMID 38070821)
- [Toluene co-treated with Xylenes co-treated with ethylbenzene co-treated with Benzene co-treated with Styrene co-treated with Formaldehyde] results in decreased expression of HBBE3 mRNA (PMID 38070821)
- [Toluene co-treated with Xylenes co-treated with ethylbenzene co-treated with Benzene co-treated with Styrene co-treated with Formaldehyde] results in decreased methylation of HCN4L gene (PMID 38070821)
- [Toluene co-treated with Xylenes co-treated with ethylbenzene co-treated with Benzene co-treated with Styrene co-treated with Formaldehyde] results in increased expression of HCN4L mRNA (PMID 38070821)
- [Toluene co-treated with Xylenes co-treated with ethylbenzene co-treated with Benzene co-treated with Styrene co-treated with Formaldehyde] results in increased expression of HE1.1 mRNA (PMID 38070821)
- Azacitidine inhibits the reaction [[Toluene co-treated with Xylenes co-treated with ethylbenzene co-treated with Benzene co-treated with Styrene co-treated with Formaldehyde] results in decreased expression of HGFA mRNA] (PMID 38070821)
- [Toluene co-treated with Xylenes co-treated with ethylbenzene co-treated with Benzene co-treated with Styrene co-treated with Formaldehyde] results in decreased expression of HGFA mRNA (PMID 38070821)
- [Toluene co-treated with Xylenes co-treated with ethylbenzene co-treated with Benzene co-treated with Styrene co-treated with Formaldehyde] results in decreased methylation of HGFA gene (PMID 38070821)
- [Toluene co-treated with Xylenes co-treated with ethylbenzene co-treated with Benzene co-treated with Styrene co-treated with Formaldehyde] results in increased expression of LEPB mRNA (PMID 38070821)
- [Toluene co-treated with Xylenes co-treated with ethylbenzene co-treated with Benzene co-treated with Styrene co-treated with Formaldehyde] results in decreased methylation of LRP6 gene (PMID 38070821)
- [Toluene co-treated with Xylenes co-treated with ethylbenzene co-treated with Benzene co-treated with Styrene co-treated with Formaldehyde] results in increased expression of MAP4K3A mRNA (PMID 38070821)
- [Toluene co-treated with Xylenes co-treated with ethylbenzene co-treated with Benzene co-treated with Styrene co-treated with Formaldehyde] results in increased methylation of MAP4K3A gene (PMID 38070821)
- [Toluene co-treated with Xylenes co-treated with ethylbenzene co-treated with Benzene co-treated with Styrene co-treated with Formaldehyde] results in decreased phosphorylation of MAPK1 protein (PMID 38070821)
- [Toluene co-treated with Xylenes co-treated with ethylbenzene co-treated with Benzene co-treated with Styrene co-treated with Formaldehyde] results in decreased phosphorylation of MAPK3 protein (PMID 38070821)
- [Toluene co-treated with Xylenes co-treated with ethylbenzene co-treated with Benzene co-treated with Styrene co-treated with Formaldehyde] results in decreased phosphorylation of MAPK8 protein (PMID 38070821)
- [Toluene co-treated with Xylenes co-treated with ethylbenzene co-treated with Benzene co-treated with Styrene co-treated with Formaldehyde] results in increased expression of MEF2CB mRNA (PMID 38070821)
- [Toluene co-treated with Xylenes co-treated with ethylbenzene co-treated with Benzene co-treated with Styrene co-treated with Formaldehyde] results in increased methylation of MEF2CB gene (PMID 38070821)
- [Toluene co-treated with Xylenes co-treated with ethylbenzene co-treated with Benzene co-treated with Styrene co-treated with Formaldehyde] results in increased expression of NTRK1 mRNA (PMID 38070821)
- [Toluene co-treated with Xylenes co-treated with ethylbenzene co-treated with Benzene co-treated with Styrene co-treated with Formaldehyde] results in increased methylation of NTRK1 gene (PMID 38070821)
- [Toluene co-treated with Xylenes co-treated with ethylbenzene co-treated with Benzene co-treated with Styrene co-treated with Formaldehyde] results in increased expression of PROX1A mRNA (PMID 38070821)
- [Toluene co-treated with Xylenes co-treated with ethylbenzene co-treated with Benzene co-treated with Styrene co-treated with Formaldehyde] results in increased methylation of PROX1A gene (PMID 38070821)
- [Toluene co-treated with Xylenes co-treated with ethylbenzene co-treated with Benzene co-treated with Styrene co-treated with Formaldehyde] results in decreased methylation of RAPGEF3 gene (PMID 38070821)
- [Toluene co-treated with Xylenes co-treated with ethylbenzene co-treated with Benzene co-treated with Styrene co-treated with Formaldehyde] results in increased expression of RAPGEF3 mRNA (PMID 38070821)
- [Toluene co-treated with Xylenes co-treated with ethylbenzene co-treated with Benzene co-treated with Styrene co-treated with Formaldehyde] results in increased methylation of RBPJB gene (PMID 38070821)
- [Toluene co-treated with Xylenes co-treated with ethylbenzene co-treated with Benzene co-treated with Styrene co-treated with Formaldehyde] results in decreased expression of SCPP9 mRNA (PMID 38070821)
- [Toluene co-treated with Xylenes co-treated with ethylbenzene co-treated with Benzene co-treated with Styrene co-treated with Formaldehyde] results in increased expression of TAOK3A mRNA (PMID 38070821)
- [Toluene co-treated with Xylenes co-treated with ethylbenzene co-treated with Benzene co-treated with Styrene co-treated with Formaldehyde] results in increased methylation of TAOK3A gene (PMID 38070821)
- [Toluene co-treated with Xylenes co-treated with ethylbenzene co-treated with Benzene co-treated with Styrene co-treated with Formaldehyde] results in decreased expression of UGT5A4 mRNA (PMID 38070821)
- [Toluene co-treated with Xylenes co-treated with ethylbenzene co-treated with Benzene co-treated with Styrene co-treated with Formaldehyde] results in increased expression of VTG1 mRNA (PMID 38070821)
- [Toluene co-treated with Xylenes co-treated with ethylbenzene co-treated with Benzene co-treated with Styrene co-treated with Formaldehyde] results in increased expression of VTG5 mRNA (PMID 38070821)

Effects on cell and tissue processes:
- [Toluene co-treated with Xylenes co-treated with ethylbenzene co-treated with Benzene co-treated with Styrene co-treated with Formaldehyde] results in increased positive regulation of DNA methylation, in Embryo, Nonmammalian (PMID 38070821)
